Reaction: aldehydo-N-acetyl-D-mannosamine (MNXM1371306) = aldehydo-N-acetyl-D-glucosamine (MNXM728393)
Mass and charge balanced.
Compounds:
- aldehydo-N-acetyl-D-mannosamine (MNXM1371306; chebi:17122), C8H15NO6, charge 0, SMILES CC(=O)N[C@H](C=O)[C@@H](O)[C@H](O)[C@H](O)CO
- aldehydo-N-acetyl-D-glucosamine (MNXM728393; chebi:17411), C8H15NO6, charge 0, SMILES CC(=O)N[C@@H](C=O)[C@@H](O)[C@H](O)[C@H](O)CO

The same reaction in each source database:
- SABIO-RK: N-Acetyl-D-glucosamine = N-Acetyl-D-mannosamine

Names: N-acylglucosamine 2-epimerase
EC numbers: 5.1.3.8 (N-acylglucosamine 2-epimerase)
Source identifiers: SABIO-RK 1441
MetaNetX MNXR152757
